9-N-methoxy-tryptophan (cpd33558) in ModelSEED biochemistry

formula C12H14N2O3, charge 0, mass 234.254; SMILES COn1cc(C[C@H]([NH3+])C(=O)[O-])c2ccccc21; InChIKey ZZKJLERBXNLMTR-JTQLQIEISA-N

MetaCyc CPD-17973

Formed in:
- S-Adenosyl-L-methionine + 9-N-hydroxy-L-tryptophan <=> S-Adenosyl-homocysteine + H+ + 9-N-methoxy-tryptophan (rxn47986)
Consumed in:
- 3 ATP + L-Isoleucine + 9-N-methoxy-tryptophan + L-2-amino-8-oxodecanoate + CPD-17983 <=> 3 PPi + 3 AMP + 3 H+ + CPD-17982 (rxn42250)
- 3 ATP + L-Phenylalanine + L-2-aminooctanedioate + 9-N-methoxy-tryptophan + CPD-17983 <=> 3 PPi + 3 AMP + 3 H+ + CPD-17990 (rxn42832)